Pathway figure: Computational Methods in Cooperation with Experimental Approaches to Design Protein Tyrosine Phosphatase 1B Inhibitors in Type 2 Diabetes Drug Design: A Review of the Achievements of This Century
Paper: Computational Methods in Cooperation with Experimental Approaches to Design Protein Tyrosine Phosphatase 1B Inhibitors in Type 2 Diabetes Drug Design: A Review of the Achievements of This Century. Mara Ibeth Campos-Almazán, et al. Pharmaceuticals (Basel). 2022 Jul;15(7):866. PMC9322956, F1
Candidate Homo sapiens genes, from OCR of the figure and alias matching: IRS1, JAK2, STAT3, GRB2, ERBB2, ERBB3, SRC
Candidate Mus musculus genes, from OCR of the figure and alias matching: Jak2, Stat3, Pt, Grb2, ras, Erbb2, Erbb3, Src

Caption: Role of PTP1B in the signal pathway for type 2 diabetes, obesity, and cancer.
